Pathway figure: Damage Associated Molecular Patterns in the Pathogenesis of Osteoarthritis: Potentially Novel Therapeutic Targets
Paper: Damage Associated Molecular Patterns in the Pathogenesis of Osteoarthritis: Potentially Novel Therapeutic Targets. John H. Rosenberg, et al. Mol Cell Biochem. ;434(1-2):171-179. PMC5671379, Fig. 1
Automatic matches of the figure's words to Homo sapiens gene names (unchecked): HMGB1, S100A8, S100A9, TRAF6

Caption: Cartilage damaged by trauma, mechanical stress such as obesity, and chronic inflammation initiates the release of DAMPs including HMGB-1, AGEs, and S100A8 and S100A9 calgranulin proteins. HMGB-1 released from the nucleus of the damaged cell into the extracellular environment binds to both TLRs and RAGE. The binding of HMGB-1 and RAGE can be facilitated by the proteoglycan and heparan sulfate. Heparan sulfate is activated via interactions with heparanase. Homodimers of S100A8 and S100A9 have been shown to have a proinflammatory effect, while the S100A8 and S100A9 heterodimer has not been shown to facilitate inflammation. Binding of HMGB-1with RAGE and TLRs, and calgranulin with TLRs initiates a signaling cascade involving JAK, ERK, MyD88 TRAF/TRIM pathway and acts through the transcription factor NF-κB. This results in secretion of pro-inflammatory cytokines. These cytokines are translated and released from the host cell to interact with immune cells such as macrophages leading to secretion of additional inflammatory cytokines to recruit more immune cells, as well as MMPs that break down collagen and degrade cartilage. The degradation of cartilage triggers the release of additional DAMPs and the process continues. DAMPs, damage associated molecular patterns; JNK, Jun amino-terminal kinases; HMGB-1, high mobility group box-1; NF-κB, nuclear factor-kappa beta; RAGE, receptor for advanced glycation end product; TLRs, toll like receptors;
